Deleted entry
EC 1.1.1.32
Class: Oxidoreductases > Acting on the CH-OH group of donors > With NAD+ or NADP+ as acceptor

Comment:
  Deleted entry: mevaldate reductase, now included with EC 1.1.1.1, alcohol dehydrogenase.

History:
  EC 1.1.1.32 created 1961, deleted 2022
